DCUN1D1: pathway-derived functional interactions
Reactome functional interaction network. Organism: Homo sapiens.

- DCUN1D1 acts on [catalysis, inhibition, same complex, shared input] BTRC, CCDC22, CCNF, COMMD1, CUL1, FBXL12, FBXL13, FBXL14, FBXL15, FBXL16, FBXL18, FBXL19, FBXL20, FBXL21P, FBXL22, FBXL3, FBXL4, FBXL5, FBXL7, FBXL8, FBXO10, FBXO11, FBXO15, FBXO17, FBXO2, FBXO21, FBXO22, FBXO27, FBXO30, FBXO31, FBXO32, FBXO4, FBXO40, FBXO41, FBXO44, FBXO6, FBXO7, FBXO9, FBXW10, FBXW11, FBXW12, FBXW2, FBXW4, FBXW5, FBXW7, FBXW8, FBXW9, LMO7, RBX1, SKP1, SKP2.
- DCUN1D1 acts on [catalysis, inhibition, shared input] DCUN1D3.
- DCUN1D1 is acted on by [catalysis] COPS2, COPS3, COPS4, COPS5, COPS6, COPS7A, COPS7B, COPS8, GPS1.
- DCUN1D1 is functionally linked, without direction, to [same complex, shared input] ANKRD9, ASB1, ASB10, ASB11, ASB12, ASB13, ASB14, ASB15, ASB16, ASB17, ASB18, ASB2, ASB3, ASB4, ASB5, ASB6, ASB7, ASB8, ASB9, CISH, CUL5, ELOB, ELOC, LRRC41, NEDD8, NEURL2, RNF7, SOCS2, SOCS3, SOCS5, SOCS6, SPSB1, SPSB2, SPSB3, SPSB4, TULP4, UBE2F, UBE2M, WSB1, WSB2.